EC 3.4.21.119: kallikrein 13 (BRENDA)
Reaction: Hydrolyses mouse Ren2 protein (a species of prorenin present in the submandibular gland) on the carboxy side of the arginine residue at the Lys-Arg-/- pair in the N-terminus, to yield mature renin
Class: Hydrolases > Acting on peptide bonds (peptidases) > Serine endopeptidases
Synonyms: GK-13, glandular kallikrein 13, glandular kallikrein K13, hK13, K13, kallikrein-related peptidase 13, KLK13, MGK-13, mK13, More, PRECE, prorenin converting enzyme, prorenin-converting enzyme, S01.306, tissue kallikrein

Protein:
- Mus musculus, Homo sapiens [Nakayama 1990, Timm 1997, Kapadia 2003, Darling 2006, Kim 1990, Yao 2006, Komatsu 2006, Shaw 2007, Planque 2008a, Planque 2008b, Andrade 2011]
- 8-10 weeks old male ICR mice; Mus musculus [Kikkawa 1998]
- female and male ICR mice, Balb/c mice; Mus musculus [Nakayama 1989]
- patients with ovarian carcinoma; Homo sapiens [Scorilas 2004]
- recombinant enzyme; Homo sapiens [Kapadia 2004a, Kapadia 2004b]
- Egfbp2 (P36368) (gene KLK13 or EGFB2, glandular kallikrein K13 precursor); Mus musculus [Boeckmann 2003]
- KLK13 (Q9UKR3); Homo sapiens [Ishige 2014, Muytjens 2018, Gruba 2019]
- KLK13 (Q9UKR3) (GenBank: AF135024; kallikrein-like gene 4, i.e. KLK-L4); Homo sapiens [Yousef G.M.; Chang A.; Diamandis E.P. 2000]
- KLK13 (Q9UKR3) (gene KLK13); Homo sapiens [Florou 2012, Gueugnon 2015]

Reaction and mechanism:
- Hydrolyses mouse Ren2 protein (a species of prorenin present in the submandibular gland) on the carboxy side of the arginine residue at the Lys-Arg-/- pair in the N-terminus, to yield mature renin (active site is located in the cleft between two beta-barrel domains, with an ordered kallikrein loop conformation close to it); Mus musculus [Timm 1997]
- Hydrolyses mouse Ren2 protein (a species of prorenin present in the submandibular gland) on the carboxy side of the arginine residue at the Lys-Arg-/- pair in the N-terminus, to yield mature renin (enzyme is a serine protease); Mus musculus, Homo sapiens [Timm 1997, Kapadia 2003, Yousef G.M.; Chang A.; Diamandis E.P. 2000]
- Hydrolyses mouse Ren2 protein (a species of prorenin present in the submandibular gland) on the carboxy side of the arginine residue at the Lys-Arg-/- pair in the N-terminus, to yield mature renin (preference for Xaa-Arg-Arg- motif); Mus musculus [Kikkawa 1998]
- Hydrolyses mouse Ren2 protein (a species of prorenin present in the submandibular gland) on the carboxy side of the arginine residue at the Lys-Arg-/- pair in the N-terminus, to yield mature renin (substrate binding); Mus musculus [Timm 1997]

Natural substrates and products:
- enzyme is involved in tissue remodeling and/or tumor invasion and metastasis; Homo sapiens [Kapadia 2004a]
- polypeptide + H2O -> peptides; Mus musculus, Homo sapiens [Nakayama 1989, Nakayama 1990, Timm 1997, Kapadia 2003, Yousef G.M.; Chang A.; Diamandis E.P. 2000]
- Prorenin + H2O -> Renin + ? (inactive precursor; product: product is an active enzyme); Mus musculus [Nakayama 1989, Nakayama 1990, Timm 1997]

Substrates and products:
- KLK13 does not hydrolyze Abz-KLRESKQ-EDDnp, Abz-KLRSEKQ-EDDnp, and AbzeELRSSKQ-EDDnp; Homo sapiens [Andrade 2011]
- glycosylation near the processing site might prevent hydrolysis; Mus musculus [Nakayama 1990]
- no substrate: mouse prorenin Ren1, human prorenin; Mus musculus [Kim 1990]
- substrate specificty; Mus musculus [Nakayama 1990]
- the S2' subsite of KLK13 does not have restricted specificity but does present preference for the basic amino acid R and does not accepted negative charge; Homo sapiens [Andrade 2011]
- 35 kDa pro-interleukin 1beta + H2O -> 17.5 kDa interleukin 1beta + 20 kDa interleukin 1beta (cleavage of Leu113-Leu114 bond); Mus musculus [Yao 2006]
- Abz-GFSPFRSSRIQ-EDDnp + H2O -> Abz-GFSPFR + SSRIQ-EDDnp; Homo sapiens [Andrade 2011]
- Abz-KLKSSKQ-EDDnp + H2O -> Abz-KLK + SSKQ-EDDnp; Homo sapiens [Andrade 2011]
- Abz-KLRKSKQ-EDDnp + H2O -> Abz-KLR + KSKQ-EDDnp; Homo sapiens [Andrade 2011]
- Abz-KLRRSKQ-EDDnp + H2O -> Abz-KLR + RSKQ-EDDnp; Homo sapiens [Andrade 2011]
- Abz-KLRSSKQ-EDDnp + H2O -> Abz-KLR + SSKQ-EDDnp (best substrate); Homo sapiens [Andrade 2011]
- Abz-MISLMKRPPGFSPFRSSRI-NH2 + H2O -> Abz-MISLMKRPPGFSPFR + SSRI-NH2 (rapid cleavage); Homo sapiens [Andrade 2011]
- Abz-MISLMKRPQ-EDDnp + H2O -> Abz-MISLMK + RPQ-EDDnp; Homo sapiens [Andrade 2011]
- ABZ-Val-Arg-Phe-Arg-5-amino-2-nitrobenzoic acid + H2O -> ABZ-Val-Arg-Phe-Arg + 5-amino-2-nitrobenzoic acid (kinetically preferred substrate); Homo sapiens [Gruba 2019]
- ABZ-VRFRSTG-Tyr(3-NO2)-NH2 + H2O -> ABZ-VRFR + STG-Tyr(3-NO2)-NH2; Homo sapiens [Gruba 2019]
- ABZ-VRFRSTQ-Tyr(3-NO2)-NH2 + H2O -> ABZ-VRFR + STQ-Tyr(3-NO2)-NH2; Homo sapiens [Gruba 2019]
- ABZ-VRFRSTS-Tyr(3-NO2)-NH2 + H2O -> ABZ-VRFR + STS-Tyr(3-NO2)-NH2; Homo sapiens [Gruba 2019]
- benzyloxycarbonyl-Arg-Val-Arg-Arg-4-methyl-coumaryl-7-amide + H2O -> benzyloxycarbonyl-Arg-Val-Arg-Arg + 7-amino-4-methylcoumarin (low activity); Mus musculus [Kikkawa 1998]
- benzyloxycarbonyl-Gln-Arg-Arg-4-methyl-coumaryl-7-amide + H2O -> benzyloxycarbonyl-Gln-Arg-Arg + 7-amino-4-methylcoumarin (best substrate); Mus musculus [Kikkawa 1998]
- benzyloxycarbonyl-Glu-Lys-Lys-4-methyl-coumaryl-7-amide + H2O -> benzyloxycarbonyl-Glu-Lys-Lys + 7-amino-4-methylcoumarin (low activity); Mus musculus [Kikkawa 1998]
- benzyloxycarbonyl-Leu-Lys-Arg-4-methyl-coumaryl-7-amide + H2O -> benzyloxycarbonyl-Leu-Lys-Arg + 7-amino-4-methylcoumarin; Mus musculus [Kikkawa 1998]
- Boc-Phe-Ser-Arg-7-amido-4-methylcoumarin + H2O -> ?; Homo sapiens [Komatsu 2006]
- FSR-amido-4-methylcoumarin + H2O -> FSR + 7-amino-4-methylcoumarin (fluorogenic trypsin-like peptide substrate); Homo sapiens [Kapadia 2003]
- histatin 3 + H2O -> DSHAKRHHGYKRKFHEKHHSHRGYR + SNYLYDN (i.e. DSHAKRHHGYKRKFHEKHHSHRGYRSNYLYDN, efficient substrate); Homo sapiens [Andrade 2011]
- low molecular weight human kininogen + H2O -> ?; Homo sapiens [Andrade 2011]
- mouse prorenin Ren2 + H2O -> renin + ? (specific cleavage of Lys-Arg bond of mouse prorenin Ren2); Mus musculus [Kim 1990]
- myelin basic protein + H2O -> ? (at least two cleavage sites are identified at YGGR-ASDYK and PRHR-DTGI); Homo sapiens [Andrade 2011]
- polypeptide + H2O -> peptides (cleavage site at paired basic amino acid residues); Mus musculus [Nakayama 1989, Nakayama 1990]
- Prorenin + H2O -> Renin + ? (cleavage site at paired basic amino acid residues); Mus musculus [Kikkawa 1998, Nakayama 1989, Nakayama 1990, Timm 1997]
- Prorenin + H2O -> Renin + ? (mouse prorenin from submandibular gland); Mus musculus [Timm 1997]
- Prorenin + H2O -> Renin + ? (murine or human origin substrate from Xenopus oocytes expression system); Mus musculus [Nakayama 1989]
- Prorenin + H2O -> Renin + ? (no cleavage of the peptide bond between Arg and Pro); Mus musculus [Nakayama 1990]
- Prorenin + H2O -> Renin + ? (recombinant murine prorenin 2); Mus musculus [Kikkawa 1998]
- Prorenin + H2O -> Renin + ? (specifically cleaves the peptide bond on the COOH-side of the Arg residue at the Lys-Arg pair of mouse Ren 2 prorenin, but does not cleave mouse Ren 1 and human prorenins); Mus musculus [Nakayama 1990]
- pyroglutamyl-Arg-Tyr-Lys-Arg-4-methyl-coumaryl-7-amide + H2O -> pyroglutamyl-Arg-Tyr-Lys-Arg + 7-amino-4-methylcoumarin; Mus musculus [Kikkawa 1998]
- VPR-amido-4-methylcoumarin + H2O -> VPR + 7-amino-4-methylcoumarin (fluorogenic trypsin-like peptide substrate); Homo sapiens [Kapadia 2003]

Metals and ions:
- Na+, K+, Mg2+ and Ca2+ up to 1 M concentration do not activate the enzyme; Homo sapiens [Andrade 2011]

Activators (+):
- chondroitin; Homo sapiens [Andrade 2011]
- dermatan sulfate; Homo sapiens [Andrade 2011]
- enterokinase; Homo sapiens [Andrade 2011]
- Sodium citrate; Homo sapiens [Andrade 2011]
- Sodium sulfate; Homo sapiens [Andrade 2011]

Inhibitors (-):
- little or no effect by the following protease inhibitors: PMSF, DFP, aprotinin, iodoacetamide, NEM, PCMBS, and E-64; no inhibition by EDTA and pepstatin A; Mus musculus [Nakayama 1989]
- not inhibitory: EDTA, iodoacetamide, aprotinin; Mus musculus [Kim 1990]
- acetyl-VRFR-chloromethylketone; Homo sapiens [Gruba 2019]
- antipain; Mus musculus [Nakayama 1989]
- antipain (2 mM, 100% inhibition); Mus musculus [Kim 1990]
- benzamidine; Mus musculus [Nakayama 1989]
- benzamidine (2 mM, 100% inhibition); Mus musculus [Kim 1990]
- butyl-VRFR-chloromethylketone; Homo sapiens [Gruba 2019]
- diisopropyl fluorophosphate (2 mM, 35% inhibition); Mus musculus [Kim 1990]
- leupeptin; Mus musculus [Nakayama 1989]
- leupeptin (2 mM, 100% inhibition); Mus musculus [Kim 1990]
- Phenylmethylsulfonylfluoride; Mus musculus [Yao 2006]

IC50:
- 0.0024 mM for acetyl-VRFR-chloromethylketone (pH 7.5, 37°C); Homo sapiens [Gruba 2019]
- 0.005 mM for butyl-VRFR-chloromethylketone (pH 7.5, 37°C); Homo sapiens [Gruba 2019]

KM:
- 0.0012 mM for Abz-KLRSSKQ-EDDnp (in the presence of 1.4 M sodium citrate, in 50 mM Tris, 1 mM EDTA, pH 7.5, at 37°C); Homo sapiens [Andrade 2011]
- 0.0022 mM for Abz-KLRSSKQ-EDDnp (in the presence of 0.0005 mM heparin, in 50 mM Tris, 1 mM EDTA, pH 7.5, at 37°C); Homo sapiens [Andrade 2011]
- 0.0053 mM for Abz-KLKSSKQ-EDDnp (in the presence of 1.4 M sodium citrate, in 50 mM Tris, 1 mM EDTA, pH 7.5, at 37°C); Homo sapiens [Andrade 2011]
- 0.01 mM for ABZ-VRFRSTQ-Tyr(3-NO2)-NH2 (pH 7.5, 37°C); Homo sapiens [Gruba 2019]
- 0.015 mM for ABZ-VRFRSTS-Tyr(3-NO2)-NH2 (pH 7.5, 37°C); Homo sapiens [Gruba 2019]
- 0.018 mM for ABZ-Val-Arg-Phe-Arg-5-amino-2-nitrobenzoic acid (pH 7.5, 37°C); Homo sapiens [Gruba 2019]
- 0.02 mM for ABZ-VRFRSTG-Tyr(3-NO2)-NH2 (pH 7.5, 37°C); Homo sapiens [Gruba 2019]
- 0.031 mM for Abz-KLKSSKQ-EDDnp (in the presence of 0.0005 mM heparin, in 50 mM Tris, 1 mM EDTA, pH 7.5, at 37°C); Homo sapiens [Andrade 2011]

kcat:
- 0.1 s-1 for Abz-KLKSSKQ-EDDnp (in the presence of 1.4 M sodium citrate, in 50 mM Tris, 1 mM EDTA, pH 7.5, at 37°C); Homo sapiens [Andrade 2011]
- 0.5 s-1 for Abz-KLKSSKQ-EDDnp (in the presence of 0.0005 mM heparin, in 50 mM Tris, 1 mM EDTA, pH 7.5, at 37°C); Homo sapiens [Andrade 2011]
- 113.1 s-1 for ABZ-VRFRSTS-Tyr(3-NO2)-NH2 (pH 7.5, 37°C); Homo sapiens [Gruba 2019]
- 169.4 s-1 for ABZ-VRFRSTG-Tyr(3-NO2)-NH2 (pH 7.5, 37°C); Homo sapiens [Gruba 2019]
- 3.2 s-1 for Abz-KLRSSKQ-EDDnp (in the presence of 0.0005 mM heparin, in 50 mM Tris, 1 mM EDTA, pH 7.5, at 37°C); Homo sapiens [Andrade 2011]
- 3.4 s-1 for Abz-KLRSSKQ-EDDnp (in the presence of 1.4 M sodium citrate, in 50 mM Tris, 1 mM EDTA, pH 7.5, at 37°C); Homo sapiens [Andrade 2011]
- 94.36 s-1 for ABZ-Val-Arg-Phe-Arg-5-amino-2-nitrobenzoic acid (pH 7.5, 37°C); Homo sapiens [Gruba 2019]
- 96.4 s-1 for ABZ-VRFRSTQ-Tyr(3-NO2)-NH2 (pH 7.5, 37°C); Homo sapiens [Gruba 2019]

kcat/KM:
- 1455 mM-1 s-1 for Abz-KLRSSKQ-EDDnp (in the presence of 0.0005 mM heparin, in 50 mM Tris, 1 mM EDTA, pH 7.5, at 37°C); Homo sapiens [Andrade 2011]
- 16 mM-1 s-1 for Abz-KLKSSKQ-EDDnp (in the presence of 0.0005 mM heparin, in 50 mM Tris, 1 mM EDTA, pH 7.5, at 37°C); Homo sapiens [Andrade 2011]
- 19 mM-1 s-1 for Abz-KLKSSKQ-EDDnp (in the presence of 1.4 M sodium citrate, in 50 mM Tris, 1 mM EDTA, pH 7.5, at 37°C); Homo sapiens [Andrade 2011]
- 2834 mM-1 s-1 for Abz-KLRSSKQ-EDDnp (in the presence of 1.4 M sodium citrate, in 50 mM Tris, 1 mM EDTA, pH 7.5, at 37°C); Homo sapiens [Andrade 2011]
- 5310 mM-1 s-1 for ABZ-Val-Arg-Phe-Arg-5-amino-2-nitrobenzoic acid (pH 7.5, 37°C); Homo sapiens [Gruba 2019]
- 68620 mM-1 s-1 for ABZ-VRFRSTG-Tyr(3-NO2)-NH2 (pH 7.5, 37°C); Homo sapiens [Gruba 2019]
- 7710 mM-1 s-1 for ABZ-VRFRSTS-Tyr(3-NO2)-NH2 (pH 7.5, 37°C); Homo sapiens [Gruba 2019]
- 9640 mM-1 s-1 for ABZ-VRFRSTQ-Tyr(3-NO2)-NH2 (pH 7.5, 37°C); Homo sapiens [Gruba 2019]

Specific activity:
- 0.0011 µmol/min/mg (purified enzyme, substrate benzyloxycarbonyl-Gln-Arg-Arg-4-methyl-coumaryl-7-amide); Mus musculus [Kikkawa 1998]

Function:
- evolution (the enzyme belongs to the human kallikrein-related peptidase family, which is comprised of 15 serine protease genes on chromosome 19q13.4); Homo sapiens [Ishige 2014]
- physiological function (KLK13 plays a role in the defense of the upper digestive apparatus and in male reproductive organs); Homo sapiens [Andrade 2011]
- physiological function (serine proteases transmembrane protein serine 11D and kallikrein-related peptidase 13 act as active proteases in cervical-vaginal fluid. The proteolytic activity in cervical-vaginal fluid is highly pH-dependent with an almost absolute inhibition of trypsin-like proteolytic activity at physiological pH levels); Homo sapiens [Muytjens 2018]
- physiological function (the enzyme may play an important role in regulating cellular migration and invasiveness); Homo sapiens [Ishige 2014]

Expression:
- down-regulated (kallikrein-related peptidase 13 is downregulated in oral squamous cell carcinoma cell lines); Homo sapiens [Ishige 2014]
- up-regulated (the KLK13 gene is dysregulated in several carcinomas, and its expression levels seem to be associated with disease prognosis); Homo sapiens [Gueugnon 2015]
- up-regulated (the kallikrein-related peptidase 13 gene is substantially up-regulated after exposure of gastric cancer cells to antineoplastic agents, epirubicin, oxaliplatin, or methotrexate); Homo sapiens [Florou 2012]

Localisation:
- cytoplasm; Homo sapiens [Planque 2008a]
- cytosol; Mus musculus, Homo sapiens [Nakayama 1989, Kapadia 2003]
- extracellular; Homo sapiens [Kapadia 2004a]
- extracellular (enzyme is also secreted into biological fluids); Homo sapiens [Kapadia 2003]
- secretory granule (of granular convoluted tubular cell, co-localization of enzyme and pro-interleukin 1beta); Mus musculus [Yao 2006]

Source tissue:
- fetal tissue pattern is similar to the adult one; Homo sapiens [Kapadia 2003]
- gene is expressed in various tissues; Homo sapiens [Yousef G.M.; Chang A.; Diamandis E.P. 2000]
- in cervicovaginal fluid at high concentration, in cervix at low concentration; Homo sapiens [Shaw 2007]
- no activity in liver, brain, heart, and pancreas; Mus musculus [Nakayama 1989]
- with regard to abundance, hK13 is a minor hK. Minor hKs tend to show gender differences suggesting a sex hormone-dependent regulation; Homo sapiens [Komatsu 2006]
- adult; Homo sapiens [Shaw 2007]
- AGS cell; Homo sapiens [Florou 2012]
- amniotic fluid; Homo sapiens [Kapadia 2003]
- ascites fluid (from women with advanced ovarian carcinoma); Homo sapiens [Kapadia 2003]
- breast; Homo sapiens [Kapadia 2003, Yousef G.M.; Chang A.; Diamandis E.P. 2000]
- breast carcinoma cell (down-regulated by steroid hormones); Homo sapiens [Yousef G.M.; Chang A.; Diamandis E.P. 2000]
- cerebrospinal fluid (traces); Homo sapiens [Kapadia 2003]
- cervix; Homo sapiens [Andrade 2011]
- esophagus; Homo sapiens [Andrade 2011]
- esophagus (highest activity in esophagus and tonsil); Homo sapiens [Kapadia 2003]
- esophagus (highest concentration); Homo sapiens [Shaw 2007]
- fetus; Homo sapiens [Shaw 2007]
- gastric adenocarcinoma cell; Homo sapiens [Florou 2012]
- gastric cancer cell; Homo sapiens [Florou 2012]
- HSC-3 cell; Homo sapiens [Ishige 2014]
- keratinocyte (oral); Homo sapiens [Ishige 2014]
- kidney; Homo sapiens [Kapadia 2003, Shaw 2007]
- kidney (low activity); Mus musculus [Nakayama 1989]
- lung; Homo sapiens [Kapadia 2003, Shaw 2007, Gueugnon 2015]
- lung cancer cell (expression of the KLK13 and KLK14 genes are examined at the mRNA and protein levels in a cohort of 57 patients with non-small-cell lung cancer. The mRNA levels, assessed by real-time RT-PCR, are significantly different in malignant tissues compared to adjacent non-malignant tissues. KLK13 and KLK14 mRNA overexpression in tumors is associated with a positive nodal status in multivariate analysis); Homo sapiens [Planque 2008a]
- milk; Homo sapiens [Kapadia 2003]
- non-small cell lung cancer cell; Homo sapiens [Gueugnon 2015]
- oral squamous cell carcinoma cell (kallikrein-related peptidase 13 is downregulated in oral squamous cell carcinoma cell lines, primary tumors and established cell lines); Homo sapiens [Ishige 2014]
- ovarian follicle; Homo sapiens [Kapadia 2003]
- ovary cancer cell; Homo sapiens [Kapadia 2004a, Scorilas 2004]
- prostate; Homo sapiens [Kapadia 2003, Yousef G.M.; Chang A.; Diamandis E.P. 2000, Shaw 2007]
- saliva (modest concentration); Homo sapiens [Shaw 2007]
- salivary gland; Homo sapiens [Kapadia 2003, Yousef G.M.; Chang A.; Diamandis E.P. 2000, Andrade 2011]
- salivary gland (low concentration); Homo sapiens [Shaw 2007]
- salivary gland (tumor cell of salivary gland); Homo sapiens [Darling 2006]
- seminal plasma; Homo sapiens [Kapadia 2003, Shaw 2007]
- serum (the clinical value of 11 members of the tissue kallikrein family as potential biomarkers for lung cancer diagnosis are analyzed: Serum specimens from 51 patients with non-small cell lung cancer and from50 healthy volunteers are collected. Samples are analyzed for 11 kallikreins (KLK1, KLK4-8, and KLK10-14) by specific ELISA. compared with sera from normal subjects, sera of patients with non-small cell lung cancer have lower levels of KLK5, KLK7, KLK8, KLK10, and KLK12, and higher levels of KLK11, KLK13, and KLK14. KLK11, KLK12, KLK13, and KLK14 are associated with higher risk of non-small cell lung cancer as determined by univariate analysis and confirmed by multivariate analysis); Homo sapiens [Planque 2008b]
- skin; Homo sapiens [Kapadia 2003, Shaw 2007]
- stomach; Homo sapiens [Florou 2012]
- stomach cancer cell; Homo sapiens [Florou 2012]
- stratum corneum (hK13 is present at significantly lower concentrations in females than in males); Homo sapiens [Komatsu 2006]
- stratum corneum (quantification of eight different tissue kallikreins. Enzyme is present at significantly lower concentrations in females than in males); Homo sapiens [Komatsu 2006]
- submandibular gland; Mus musculus [Kikkawa 1998, Nakayama 1990, Timm 1997, Kim 1990, Yao 2006]
- submandibular gland (enzyme regulation is parallel and similar to that of renin); Mus musculus [Nakayama 1989]
- submandibular gland (highest activity); Mus musculus [Nakayama 1989]
- submandibular gland (larger amounts in male than female mice); Mus musculus [Nakayama 1989]
- sweat (from the face with highest amounts, in the eccrine sweat glands regardless of gender); Homo sapiens [Komatsu 2006]
- sweat (quantification of eight different tissue kallikreins. Enzyme is detected only in the eccrine sweat glands regardless of gender); Homo sapiens [Komatsu 2006]
- testis; Homo sapiens [Kapadia 2003, Yousef G.M.; Chang A.; Diamandis E.P. 2000, Shaw 2007, Andrade 2011]
- thyroid gland; Homo sapiens [Kapadia 2003, Shaw 2007]
- tonsil; Homo sapiens [Andrade 2011]
- tonsil (highest activity in esophagus and tonsil); Homo sapiens [Kapadia 2003]
- tonsil (highest concentration); Homo sapiens [Shaw 2007]
- trachea; Homo sapiens [Kapadia 2003, Shaw 2007]
- ureter; Homo sapiens [Kapadia 2003, Shaw 2007]
- vagina (low concentration); Homo sapiens [Shaw 2007]
- vaginal fluid (cervical-vaginal fluid); Homo sapiens [Muytjens 2018]

Post-translational modification:
- glycoprotein; Homo sapiens [Andrade 2011]
- glycoprotein (enzyme is highly glycosylated); Homo sapiens [Kapadia 2003]

Variants:
- treatment of ovarian cancer cell lines secreting enzyme with an enzyme neutralizing antibody results in reduced migration of cells; Homo sapiens [Kapadia 2004a]

Subunits:
- enzyme contains 2 disulfide bridges at cystines 22-157 and 136-201; Mus musculus [Timm 1997]
- enzyme forms SDS-stable complexes with serum protease inhibitors such as alpha2-antiplasmin, alpha2-macroglobulin and alpha1-antichymotrypsin; Homo sapiens [Kapadia 2004b]
- x * 25000-28000, recombinant deglycosylated enzyme, SDS-PAGE; Homo sapiens [Kapadia 2003]
- x * 50000, recombinant glycosylated enzyme, SDS-PAGE; Homo sapiens [Kapadia 2003]
- x * about 30000, SDS-PAGE; Homo sapiens [Andrade 2011]
- dimer (1 * 17000 + 1 * 10000, SDS-PAGE); Mus musculus [Kim 1990]
- dimer (2 * 27000, SDS-PAGE); Mus musculus [Timm 1997]

Molecular weight:
- 10000 Da (1 * 17000 + 1 * 10000, SDS-PAGE); Mus musculus [Kim 1990]
- 17000 Da (1 * 17000 + 1 * 10000, SDS-PAGE); Mus musculus [Kim 1990]
- 27000 Da (2 * 27000, SDS-PAGE); Mus musculus [Timm 1997]
- 27000 Da (gel filtration, SDS-PAGE under nonreducing conditions); Mus musculus [Kim 1990]
- 30000 Da (secreted enzyme, gel filtration); Homo sapiens [Kapadia 2003]
- 50000 Da (x * 50000, recombinant glycosylated enzyme, SDS-PAGE); Homo sapiens [Kapadia 2003]
- 54000 Da (about, gel filtration and crystal structure); Mus musculus [Timm 1997]

pH optimum:
- 7.5 (assay at); Mus musculus, Homo sapiens [Kikkawa 1998, Kapadia 2003]
- 7.5-8.5; Mus musculus [Kim 1990]
- 8 (recombinant protein); Homo sapiens [Muytjens 2018]
- 8-8.5; Mus musculus [Nakayama 1989]

Temperature optimum:
- 37 °C (assay at); Mus musculus, Homo sapiens [Kikkawa 1998, Nakayama 1989, Kapadia 2003]

pI:
- 9.5-9.8; Mus musculus [Kim 1990]

Stability:
- KLK13 activity is reduced close to zero in the presence of 50 mM Tris HCl (with no sodium citrate or heparin); Homo sapiens [Andrade 2011]

Crystal structure:
- both hanging and sitting drop vapour diffusion method, protein solution: 57 mg/ml, precipitant solution: 10-15% PEG 8000, 200 mM Li2SO4, 100 mM sodium cacodylate, pH 6.5, room temperature, X-ray diffraction structure determination and analysis; Mus musculus [Timm 1997]

Cloning:
- expressed in a baculovirus/insect cell line system; Homo sapiens [Andrade 2011]
- expression in Pichia pastoris; Homo sapiens [Kapadia 2003]
- gene KLK-L4, DNA sequence determination and analysis, gene mapps to chromosome 19q13.3-q13.4, tissue expression analysis; Homo sapiens [Yousef G.M.; Chang A.; Diamandis E.P. 2000]
- gene KLK13, encoded on chromosome 19q13.4, quantitative real-time PCR expression analysis; Homo sapiens [Gueugnon 2015]
- gene KLK13, quantitative real-time PCR expression anaysis; Homo sapiens [Florou 2012]
- the enzyme is encoded on chromosome 19q13.4; Homo sapiens [Ishige 2014]

Purification:
- Ni-NTA column chromatography; Homo sapiens [Andrade 2011]
- recombinant enzyme from Pichia pastoris; Homo sapiens [Kapadia 2003]

Application:
- analysis (substrate substrate ABZ-Val-Arg-Phe-Arg-Ser-Thr-Gln-Tyr(3-NO2)-NH2 is suitable for determination of KLK13 activity and is successfully converted into an activity-based probe by the incorporation of a chloromethylketone warhead and biotin bait. The modified subvsrtae is applicable in complex biological samples); Homo sapiens [Gruba 2019]
- diagnostics (gene KLK13 mRNA expression constitutes a biomarker for the prediction of overall survival in nonsmall cell lung cancer and that its quantitative assessment in tumor tissues can aid in treatment decision making. Kaplan-Meier survival analyses demonstrate that patients with KLK13-positive tumors survive significantly longer than those with KLK13-negative ones); Homo sapiens [Gueugnon 2015]
- diagnostics (loss of the enzyme is a potential biomarker for early detection of lymph node metastasis in oral squamous cell carcinoma cell lines); Homo sapiens [Ishige 2014]
- diagnostics (the enzyme has clinical importance as a favorable prognostic biomarker for gastric cancer patients' survival); Homo sapiens [Florou 2012]
- medicine (a multiparametric panel of kallikrein markers for lung cancer diagnosis with relatively good accuracy is provided); Homo sapiens [Planque 2008b]
- medicine (although marginally significant, patients with high KLK13 expression at the mRNA or protein level have lower overall survival); Homo sapiens [Planque 2008a]
- medicine (gene may be involved in the pathogenesis and/or progression of breast cancer and may find applicability as cancer biomarker); Homo sapiens [Yousef G.M.; Chang A.; Diamandis E.P. 2000]
- medicine (hK13 is one of the important kallikreins in skin physiology); Homo sapiens [Komatsu 2006]
- medicine (most salivary gland tumors show high levels of enzyme expression. Pleomorphic adenoma shows less staining than normal tissue, adenoid cystic carcinomas, polymorphous low grade adenocarcinomas and adenocarcinomas not otherwise specified stain significantly more than normal salivary gland tissue); Homo sapiens [Darling 2006]
- medicine (patients with ovarian carcinoma, women with enzyme-positive tumors most often have early stage disease, no residual tumor after surgery and optimal debulking success. Patients with enzyme-positive tumors have a significantly longer progression-free survival and overall survival. Use of enzyme as biomarker for ovarian carcinoma); Homo sapiens [Scorilas 2004]
- medicine (treatment of ovarian cancer cell lines secreting enzyme with an enzyme neutralizing antibody results in less migration of cells); Homo sapiens [Kapadia 2004a]

Names used:
- enzyme is neither trypsin-like nor kallikrein; Mus musculus [Nakayama 1989]
- GK-13; Mus musculus [Timm 1997]
- glandular kallikrein 13; Mus musculus [Timm 1997]
- glandular kallikrein K13; Mus musculus [Boeckmann 2003]
- hK13; Homo sapiens [Komatsu 2006]
- K13; Homo sapiens [Kapadia 2003]
- kallikrein-related peptidase 13; Homo sapiens [Andrade 2011, Ishige 2014, Florou 2012, Gueugnon 2015]
- KLK13; Homo sapiens [Shaw 2007, Planque 2008a, Planque 2008b, Andrade 2011, Ishige 2014, Florou 2012, Gueugnon 2015]
- MGK-13; Mus musculus [Boeckmann 2003]
- mK13; Mus musculus [Yao 2006]
- PRECE; Mus musculus [Nakayama 1990]
- prorenin converting enzyme; Mus musculus [Nakayama 1990, Timm 1997, Kim 1990]
- prorenin-converting enzyme; Mus musculus [Kikkawa 1998, Nakayama 1989, Timm 1997]
- tissue kallikrein; Mus musculus [Boeckmann 2003]

References:
[Boeckmann 2003] Boeckmann, B.; Bairoch, A.; Apweiler, R.; Blatter, M.C.; Estreicher, A.; Gasteiger, E.; Martin M.J.; Michoud, K.; O'Donovan, C.; Phan, I.; Pilbout, S.; Schneider, M. The SWISS-PROT protein knowledgebase and its supplement TrEMBL (2003), Nucleic Acids Res., 31, 365-370.
[Kikkawa 1998] Kikkawa, Y.; Yamanaka, N.; Tada, J.; Kanamori, N.; Tsumura, K.; Hosoi, K. Prorenin processing and restricted endoproteolysis by mouse tissue kallikrein family enzymes (mK1, mK9, mK13, and mK22) (1998), Biochim. Biophys. Acta, 1382, 55-64.
[Nakayama 1989] Nakayama, K.; Kim, W.S.; Hatsuzawa, K.; Hashiba, K.; Murakami, K. Tissue distribution and characterization of prorenin-converting enzyme in mouse (1989), Biochem. Biophys. Res. Commun., 158, 369-376.
[Nakayama 1990] Nakayama, K.; Kim, W.S.; Nakagawa, T.; Nagahama, M; Murakami, K. Substrate specificity of prorenin converting enzyme of mouse submandibular gland. Analysis using site-directed mutagenesis (1990), J. Biol. Chem., 265, 21027-21031.
[Timm 1997] Timm, D.E. The crystal structure of the mouse glandular kallikrein-13 (prorenin converting enzyme) (1997), Protein Sci., 6, 1418-1425.
[Kapadia 2003] Kapadia, C.; Chang, A.; Sotiropoulou, G.; Yousef, G.M.; Grass, L.; Soosaipillai, A.; Xing, X.; Howarth, D.H.; Diamandis, E.P. Human kallikrein 13: production and purification of recombinant protein and monoclonal and polyclonal antibodies, and development of a sensitive and specific immunofluorometric assay (2003), Clin. Chem., 49, 77-86.
[Yousef G.M.; Chang A.; Diamandis E.P. 2000] Yousef G.M.; Chang A.; Diamandis E.P. Identification and characterization of KLK-L4, a new kallikrein-like gene that appears to be down-regulated in breast cancer tissues (2000), J. Biol. Chem., 275, 11891-11898.
[Kapadia 2004a] Kapadia, C.; Ghosh, M.C.; Grass, L.; Diamandis, E.P. Human kallikrein 13 involvement in extracellular matrix degradation (2004), Biochem. Biophys. Res. Commun., 323, 1084-1090.
[Kapadia 2004b] Kapadia, C.; Yousef, G.M.; Mellati, A.A.; Magklara, A.; Wasney, G.A.; Diamandis, E.P. Complex formation between human kallikrein 13 and serum protease inhibitors (2004), Clin. Chim. Acta, 339, 157-167.
[Darling 2006] Darling, M.R.; Jackson-Boeters, L.; Daley, T.D.; Diamandis, E.P. Human kallikrein 13 expression in salivary gland tumors (2006), Int. J. Biol. Markers, 21, 106-110.
[Kim 1990] Kim, W.S.; Hatsuzawa, K.; Ishizuka, Y.; Hashiba, K.; Murakami, K.; Nakayama, K A processing enzyme for prorenin in mouse submandibular gland. Purification and characterization (1990), J. Biol. Chem., 265, 5930-5933.
[Yao 2006] Yao, C.; Karabasil, M.R.; Purwanti, N.; Li, X.; Akamatsu, T.; Kanamori, N.; Hosoi, K. Tissue kallikrein mK13 is a candidate processing enzyme for the precursor of interleukin-1beta in the submandibular gland of mice (2006), J. Biol. Chem., 281, 7968-7976.
[Scorilas 2004] Scorilas, A.; Borgono, C.A.; Harbeck, N.; Dorn, J.; Schmalfeldt, B.; Schmitt, M.; Diamandis, E.P. Human kallikrein 13 protein in ovarian cancer cytosols: a new favorable prognostic marker (2004), J. Clin. Oncol., 22, 678-685.
[Komatsu 2006] Komatsu, N.; Tsai, B.; Sidiropoulos, M.; Saijoh, K.; Levesque, M.A.; Takehara, K.; Diamandis, E.P. Quantification of eight tissue kallikreins in the Stratum corneum and sweat (2006), J. Invest. Dermatol., 126, 925-929.
[Shaw 2007] Shaw, J.L.; Diamandis, E.P. Distribution of 15 human kallikreins in tissues and biological fluids (2007), Clin. Chem., 53, 1423-1432.
[Planque 2008a] Planque, C.; Blechet, C.; Ayadi-Kaddour, A.; Heuze-Vourch, N.; Dumont, P.; Guyetant, S.; Diamandis, E.P.; El Mezni, F.; Courty, Y. Quantitative RT-PCR analysis and immunohistochemical localization of the kallikrein-related peptidases 13 and 14 in lung (2008), Biol. Chem., 389, 781-786.
[Planque 2008b] Planque, C.; Li, L.; Zheng, Y.; Soosaipillai, A.; Reckamp, K.; Chia, D.; Diamandis, E.P.; Goodglick, L. A multiparametric serum kallikrein panel for diagnosis of non-small cell lung carcinoma (2008), Clin. Cancer Res., 14, 1355-1362.
[Andrade 2011] Andrade, D.; Assis, D.M.; Santos, J.A.; Alves, F.M.; Hirata, I.Y.; Araujo, M.S.; Blaber, S.I.; Blaber, M.; Juliano, M.A.; Juliano, L. Substrate specificity of kallikrein-related peptidase 13 activated by salts or glycosaminoglycans and a search for natural substrate candidates (2011), Biochimie, 93, 1701-1709.
[Ishige 2014] Ishige, S.; Kasamatsu, A.; Ogoshi, K.; Saito, Y.; Usukura, K.; Yokoe, H.; Kouzu, Y.; Koike, H.; Sakamoto, Y.; Ogawara, K.; Shiiba, M.; Tanzawa, H.; Uzawa, K. Decreased expression of kallikrein-related peptidase 13: possible contribution to metastasis of human oral cancer (2014), Mol. Carcinog., 53, 557-565.
[Florou 2012] Florou, D.; Mavridis, K.; Scorilas, A. The kallikrein-related peptidase 13 (KLK13) gene is substantially up-regulated after exposure of gastric cancer cells to antineoplastic agents (2012), Tumour Biol., 33, 2069-2078.
[Gueugnon 2015] Gueugnon, F.; Barascu, A.; Mavridis, K.; Petit-Courty, A.; Marchand-Adam, S.; Gissot, V.; Scorilas, A.; Guyetant, S.; Courty, Y. Kallikrein-related peptidase 13: an independent indicator of favorable prognosis for patients with nonsmall cell lung cancer (2015), Tumor Biol., 36, 4979-4986.
[Muytjens 2018] Muytjens, C.M.J.; Yu, Y.; Diamandis, E.P. Functional proteomic profiling reveals KLK13 and TMPRSS11D as active proteases in the lower female reproductive tract (2018), F1000Res., 7, 1666 .
[Gruba 2019] Gruba, N.; Bielecka, E.; Wysocka, M.; Wojtysiak, A.; Brzezinska-Bodal, M.; Sychowska, K.; Kalinska, M.; Magoch, M.; Pecak, A.; Falkowski, K.; Wisniewska, M.; Sasiadek, L.; Plaza, K.; Kroll, E.; Pejkovska, A.; Rehders, M.; Brix, K.; Dubin, G.; Kantyka, T.; Potempa, J.; Lesner, A. Development of chemical tools to monitor human kallikrein 13 (KLK13) activity (2019), Int. J. Mol. Sci., 20, 1557 .